A KEGG ortholog group

This ortholog is beta-diketone hydrolase.
KEGG ortholog K28957
Symbol: oph
EC: 3.7.1.7
